Type: chemical
Organism: Homo sapiens

Targets:
1. [this chemical] down-regulates the activity of OPRD1 by chemical inhibition. PMID 9686407
2. [this chemical] down-regulates the activity of OPRK1 by chemical inhibition. PMID 9686407
3. [this chemical] down-regulates the activity of OPRM1 by chemical inhibition. PMID 9686407

Regulator: (4R,4aS,7aR,12bS)-3-(cyclopropylmethyl)-4a,9-dihydroxy-6-(phenylmethylene)-1,2,4,5,7a,13-hexahydro-4,12-methanobenzofuro[3,2-e]isoquinoline-7-one
Identifier: CHEBI:125500